acetylglutamate kinase
Rhea reaction RHEA:14629 (part 2 of 2)

Enzyme classification: EC 2.7.2.8, acetylglutamate kinase
Equation: N-acetyl-L-glutamate + ATP = N-acetyl-L-glutamyl 5-phosphate + ADP
Left side:
- N-acetyl-L-glutamate [N-acetyl-L-glutamate(2−)]: CHEBI:44337; formula C7H9NO5, charge -2; SMILES CC(=O)N[C@@H](CCC(=O)[O-])C(=O)[O-]
- ATP [ATP(4−)]: CHEBI:30616; formula C10H12N5O13P3, charge -4; SMILES Nc1ncnc2c1ncn2[C@@H]1O[C@H](COP(=O)([O-])OP(=O)([O-])OP(=O)([O-])[O-])[C@@H](O)[C@H]1O
Right side:
- N-acetyl-L-glutamyl 5-phosphate [N-acetyl-L-γ-glutamyl phosphate(3−)]: CHEBI:57936; formula C7H9NO8P, charge -3; SMILES CC(=O)N[C@@H](CCC(=O)OP(=O)([O-])[O-])C(=O)[O-]
- ADP [ADP(3−)]: CHEBI:456216; formula C10H12N5O10P2, charge -3; SMILES Nc1ncnc2c1ncn2[C@@H]1O[C@H](COP(=O)([O-])OP(=O)([O-])[O-])[C@@H](O)[C@H]1O
Reaction SMILES (left to right): CC(=O)N[C@@H](CCC(=O)[O-])C(=O)[O-].NC1=NC=NC2=C1N=CN2[C@@H]1O[C@H](COP(=O)([O-])OP(=O)([O-])OP(=O)([O-])[O-])[C@@H](O)[C@H]1O>>CC(=O)N[C@@H](CCC(=O)OP(=O)([O-])[O-])C(=O)[O-].NC1=NC=NC2=C1N=CN2[C@@H]1O[C@H](COP(=O)([O-])OP(=O)([O-])[O-])[C@@H](O)[C@H]1O
Status: approved, chemically balanced.
Gene Ontology function: GO:0003991 acetylglutamate kinase activity
Cross-references: EcoCyc ACETYLGLUTKIN-RXN; MetaCyc ACETYLGLUTKIN-RXN; KEGG R02649

- Methanobrevibacter smithii (strain ATCC 35061 / DSM 861 / OCM 144 / PS): argB, Acetylglutamate kinase (A5UK52; by sequence model)
- Methanocaldococcus jannaschii (strain ATCC 43067 / DSM 2661 / JAL-1 / JCM 10045 / NBRC 100440) (Methanococcus jannaschii): argB, Acetylglutamate kinase (Q60382; by sequence model)
- Methanocella arvoryzae (strain DSM 22066 / NBRC 105507 / MRE50): argB, Acetylglutamate kinase (Q0W0P5; by sequence model)
- Methanococcoides burtonii (strain DSM 6242 / NBRC 107633 / OCM 468 / ACE-M): argB, Acetylglutamate kinase (Q12ZP8; by sequence model)
- Methanococcus aeolicus (strain ATCC BAA-1280 / DSM 17508 / OCM 812 / Nankai-3): argB, Acetylglutamate kinase (A6UT97; by sequence model)
- Methanococcus maripaludis (strain C5 / ATCC BAA-1333): argB, Acetylglutamate kinase (A4G0C7; by sequence model)
- Methanococcus maripaludis (strain C6 / ATCC BAA-1332): argB, Acetylglutamate kinase (A9A8M9; by sequence model)
- Methanococcus maripaludis (strain C7 / ATCC BAA-1331): argB, Acetylglutamate kinase (A6VI50; by sequence model)
- Methanococcus maripaludis (strain DSM 14266 / JCM 13030 / NBRC 101832 / S2 / LL): argB, Acetylglutamate kinase (Q6M154; by sequence model)
- Methanococcus vannielii (strain ATCC 35089 / DSM 1224 / JCM 13029 / OCM 148 / SB): argB, Acetylglutamate kinase (A6UR56; by sequence model)
- Methanocorpusculum labreanum (strain ATCC 43576 / DSM 4855 / Z): argB, Acetylglutamate kinase (A2STZ6; by sequence model)
- Methanoculleus marisnigri (strain ATCC 35101 / DSM 1498 / JR1): argB, Acetylglutamate kinase (A3CRT9; by sequence model)
- Methanopyrus kandleri (strain AV19 / DSM 6324 / JCM 9639 / NBRC 100938): argB, Acetylglutamate kinase (Q8TUX2; by sequence model)
- Methanoregula boonei (strain DSM 21154 / JCM 14090 / 6A8): argB, Acetylglutamate kinase (A7I4D4; by sequence model)
- Methanosarcina acetivorans (strain ATCC 35395 / DSM 2834 / JCM 12185 / C2A): argB, Acetylglutamate kinase (Q8THJ9; by sequence model)
- Methanosarcina barkeri (strain Fusaro / DSM 804): argB, Acetylglutamate kinase (Q46D93; by sequence model)
- Methanosarcina mazei (strain ATCC BAA-159 / DSM 3647 / Goe1 / Go1 / JCM 11833 / OCM 88) (Methanosarcina frisia): argB, Acetylglutamate kinase (Q8PXJ8; by sequence model)
- Methanosphaera stadtmanae (strain ATCC 43021 / DSM 3091 / JCM 11832 / MCB-3): argB, Acetylglutamate kinase (Q2NGV4; by sequence model)
- Methanosphaerula palustris (strain ATCC BAA-1556 / DSM 19958 / E1-9c): argB, Acetylglutamate kinase (B8GFN4; by sequence model)
- Methanospirillum hungatei JF-1 (strain ATCC 27890 / DSM 864 / NBRC 100397 / JF-1): argB, Acetylglutamate kinase (Q2FTZ8; by sequence model)
- Methanothermobacter thermautotrophicus (strain ATCC 29096 / DSM 1053 / JCM 10044 / NBRC 100330 / Delta H) (Methanobacterium thermoautotrophicum): argB, Acetylglutamate kinase (O26285; by sequence model)
- Methanothrix thermoacetophila (strain DSM 6194 / JCM 14653 / NBRC 101360 / PT) (Methanosaeta thermophila): argB, Acetylglutamate kinase (A0B9X4; by sequence model)
- Methylibium petroleiphilum (strain ATCC BAA-1232 / LMG 22953 / PM1): argB, Acetylglutamate kinase (A2SD22; by sequence model)
- Methylobacillus flagellatus (strain ATCC 51484 / DSM 6875 / VKM B-1610 / KT): argB, Acetylglutamate kinase (Q1GZ15; by sequence model)
- Methylobacterium nodulans (strain LMG 21967 / CNCM I-2342 / ORS 2060): argB, Acetylglutamate kinase (B8IM39; by sequence model)
- Methylobacterium sp. (strain 4-46): argB, Acetylglutamate kinase (B0UA74; by sequence model)
- Methylococcus capsulatus (strain ATCC 33009 / NCIMB 11132 / Bath): argB, Acetylglutamate kinase (Q603M3; by sequence model)
- Microcystis aeruginosa (strain NIES-843 / IAM M-2473): argB, Acetylglutamate kinase (B0JHB1; by sequence model)
- Moorella thermoacetica (strain ATCC 39073 / JCM 9320): argB, Acetylglutamate kinase (Q2RG64; by sequence model)
- Moritella abyssi: argB, Acetylglutamate kinase (Q9K4Z0; by sequence model)
- Moritella profunda: argB, Acetylglutamate kinase (Q9K4Z5; by sequence model)
- Mycobacterium avium (strain 104): argB, Acetylglutamate kinase (A0QHB2; by sequence model)
- Mycobacterium bovis (strain ATCC BAA-935 / AF2122/97): argB, Acetylglutamate kinase (P0A4Y7; by sequence model)
- Mycobacterium bovis (strain BCG / Pasteur 1173P2): argB, Acetylglutamate kinase (A1KJ71; by sequence model)
- Mycobacterium bovis (strain BCG / Tokyo 172 / ATCC 35737 / TMC 1019): argB, Acetylglutamate kinase (C1ANS7; by sequence model)
- Mycobacterium leprae (strain TN): argB, Acetylglutamate kinase (Q9CC13; by sequence model)
- Mycobacterium marinum (strain ATCC BAA-535 / M): argB, Acetylglutamate kinase (B2HR28; by sequence model)
- Mycobacterium sp. (strain JLS): argB, Acetylglutamate kinase (A3Q0T7; by sequence model)
- Mycobacterium sp. (strain KMS): argB, Acetylglutamate kinase (A1UHA0; by sequence model)
- Mycobacterium sp. (strain MCS): argB, Acetylglutamate kinase (Q1B7Q7; by sequence model)
- Mycobacterium tuberculosis (strain ATCC 25177 / H37Ra): argB, Acetylglutamate kinase (A5U311; by sequence model)
- Mycobacterium tuberculosis (strain ATCC 25618 / H37Rv): argB, Acetylglutamate kinase (P9WQ01; by sequence model)
- Mycobacterium tuberculosis (strain CDC 1551 / Oshkosh): argB, Acetylglutamate kinase (P9WQ00; by sequence model)
- Mycobacterium ulcerans (strain Agy99): argB, Acetylglutamate kinase (A0PP75; by sequence model)
- Mycolicibacterium gilvum (strain PYR-GCK) (Mycobacterium gilvum (strain PYR-GCK)): argB, Acetylglutamate kinase (A4T9V7; by sequence model)
- Mycolicibacterium paratuberculosis (strain ATCC BAA-968 / K-10) (Mycobacterium paratuberculosis): argB, Acetylglutamate kinase (Q740I7; by sequence model)
- Mycolicibacterium smegmatis (strain ATCC 700084 / mc(2)155) (Mycobacterium smegmatis): argB, Acetylglutamate kinase (A0QYT0; by sequence model)
- Mycolicibacterium vanbaalenii (strain DSM 7251 / JCM 13017 / BCRC 16820 / KCTC 9966 / NRRL B-24157 / PYR-1) (Mycobacterium vanbaalenii): argB, Acetylglutamate kinase (A1TAB0; by sequence model)
- Myxococcus xanthus (strain DK1622): argB, Acetylglutamate kinase (Q1D264; by sequence model)
- Nautilia profundicola (strain ATCC BAA-1463 / DSM 18972 / AmH): argB, Acetylglutamate kinase (B9L987; by sequence model)
- Neisseria gonorrhoeae (strain ATCC 700825 / FA 1090): argB, Acetylglutamate kinase (Q5F8D8; by sequence model)
- Neisseria gonorrhoeae (strain NCCP11945): argB, Acetylglutamate kinase (B4RLF4; by sequence model)
- Neisseria meningitidis serogroup A / serotype 4A (strain DSM 15465 / Z2491): argB, Acetylglutamate kinase (Q9JUK2; by sequence model)
- Neisseria meningitidis serogroup B (strain ATCC BAA-335 / MC58): argB, Acetylglutamate kinase (Q9JZF7; by sequence model)
- Neisseria meningitidis serogroup C (strain 053442): argB, Acetylglutamate kinase (A9LYZ5; by sequence model)
- Neisseria meningitidis serogroup C / serotype 2a (strain ATCC 700532 / DSM 15464 / FAM18): argB, Acetylglutamate kinase (A1KTW0; by sequence model)
- Neurospora crassa (strain ATCC 24698 / 74-OR23-1A / CBS 708.71 / DSM 1257 / FGSC 987): arg-6, Protein arg-6, mitochondrial (P54898)
- Nitratidesulfovibrio vulgaris (strain ATCC 29579 / DSM 644 / CCUG 34227 / NCIMB 8303 / VKM B-1760 / Hildenborough) (Desulfovibrio vulgaris): argB, Acetylglutamate kinase (Q72C18; by sequence model)
- Nitratidesulfovibrio vulgaris (strain DP4) (Desulfovibrio vulgaris): argB, Acetylglutamate kinase (A1VDW4; by sequence model)
- Nitratiruptor sp. (strain SB155-2): argB, Acetylglutamate kinase (A6Q3U3; by sequence model)
- Nitrobacter hamburgensis (strain DSM 10229 / NCIMB 13809 / X14): argB, Acetylglutamate kinase (Q1QH71; by sequence model)
- Nitrobacter winogradskyi (strain ATCC 25391 / DSM 10237 / CIP 104748 / NCIMB 11846 / Nb-255): argB, Acetylglutamate kinase (Q3SN22; by sequence model)
- Nitrosococcus oceani (strain ATCC 19707 / BCRC 17464 / JCM 30415 / NCIMB 11848 / C-107): argB, Acetylglutamate kinase (Q3J6V9; by sequence model)
- Nitrosomonas europaea (strain ATCC 19718 / CIP 103999 / KCTC 2705 / NBRC 14298): argB, Acetylglutamate kinase (Q820N1; by sequence model)
- Nitrosomonas eutropha (strain DSM 101675 / C91 / Nm57): argB, Acetylglutamate kinase (Q0ADI4; by sequence model)
- Nitrosospira multiformis (strain ATCC 25196 / NCIMB 11849 / C 71): argB, Acetylglutamate kinase (Q2YA02; by sequence model)
- Nocardia farcinica (strain IFM 10152): argB, Acetylglutamate kinase (Q5YYF7; by sequence model)
- Nocardioides sp. (strain ATCC BAA-499 / JS614): argB, Acetylglutamate kinase (A1SJI9; by sequence model)
- Nostoc punctiforme (strain ATCC 29133 / PCC 73102): argB, Acetylglutamate kinase (B2IX33; by sequence model)
- Nostoc sp. (strain PCC 7120 / SAG 25.82 / UTEX 2576): argB, Acetylglutamate kinase (Q8YXG8; by sequence model)
- Novosphingobium aromaticivorans (strain ATCC 700278 / DSM 12444 / CCUG 56034 / CIP 105152 / NBRC 16084 / F199): argB, Acetylglutamate kinase (Q2G341; by sequence model)
- Oceanobacillus iheyensis (strain DSM 14371 / CIP 107618 / JCM 11309 / KCTC 3954 / HTE831): argB, Acetylglutamate kinase (Q8CUN0; by sequence model)
- Oleidesulfovibrio alaskensis (strain ATCC BAA-1058 / DSM 17464 / G20) (Desulfovibrio alaskensis): argB, Acetylglutamate kinase (Q30ZT4; by sequence model)
- Opitutus terrae (strain DSM 11246 / JCM 15787 / PB90-1): argB, Acetylglutamate kinase (B1ZUD7; by sequence model)
- Paenarthrobacter aurescens (strain TC1): argB, Acetylglutamate kinase (A1R587; by sequence model)
- Parabacteroides distasonis (strain ATCC 8503 / DSM 20701 / CIP 104284 / JCM 5825 / NCTC 11152): argB, Acetylglutamate kinase (A6L9A0; by sequence model)
- Paraburkholderia phymatum (strain DSM 17167 / CIP 108236 / LMG 21445 / STM815) (Burkholderia phymatum): argB, Acetylglutamate kinase (B2JJX2; by sequence model)
- Paraburkholderia phytofirmans (strain DSM 17436 / LMG 22146 / PsJN) (Burkholderia phytofirmans): argB, Acetylglutamate kinase (B2T1N4; by sequence model)
- Paraburkholderia xenovorans (strain LB400): argB, Acetylglutamate kinase (Q146X4; by sequence model)
- Paracidovorax citrulli (strain AAC00-1) (Acidovorax citrulli): argB, Acetylglutamate kinase (A1TUP2; by sequence model)
- Paracoccus denitrificans (strain Pd 1222): argB, Acetylglutamate kinase (A1B0E7; by sequence model)
- Parasynechococcus marenigrum (strain WH8102): argB, Acetylglutamate kinase (Q7U5C7; by sequence model)
- Parvibaculum lavamentivorans (strain DS-1 / DSM 13023 / NCIMB 13966): argB, Acetylglutamate kinase (A7HPT7; by sequence model)
- Pasteurella multocida (strain Pm70): argB, Acetylglutamate kinase (P57908; by sequence model)
- Pectobacterium atrosepticum (strain SCRI 1043 / ATCC BAA-672) (Erwinia carotovora subsp. atroseptica): argB, Acetylglutamate kinase (Q6DAR0; by sequence model)
- Pectobacterium carotovorum subsp. carotovorum (strain PC1): argB, Acetylglutamate kinase (C6DI80; by sequence model)
- Pelagibacter ubique (strain HTCC1062): argB, Acetylglutamate kinase (Q4FNF2; by sequence model)
- Pelobacter propionicus (strain DSM 2379 / NBRC 103807 / OttBd1): argB, Acetylglutamate kinase (A1ATU7; by sequence model)
- Pelodictyon phaeoclathratiforme (strain DSM 5477 / BU-1): argB, Acetylglutamate kinase (B4S9U8; by sequence model)
- Pelotomaculum thermopropionicum (strain DSM 13744 / JCM 10971 / SI): argB, Acetylglutamate kinase (A5D506; by sequence model)
- Persephonella marina (strain DSM 14350 / EX-H1): argB, Acetylglutamate kinase (C0QRI8; by sequence model)
- Petrotoga mobilis (strain DSM 10674 / SJ95): argB, Acetylglutamate kinase (A9BI99; by sequence model)
- Phocaeicola vulgatus (strain ATCC 8482 / DSM 1447 / JCM 5826 / CCUG 4940 / NBRC 14291 / NCTC 11154) (Bacteroides vulgatus): argB, Acetylglutamate kinase (A6L013; by sequence model)
- Photobacterium profundum (strain SS9): argB, Acetylglutamate kinase (Q6LVG9; by sequence model)
- Photorhabdus laumondii subsp. laumondii (strain DSM 15139 / CIP 105565 / TT01) (Photorhabdus luminescens subsp. laumondii): argB, Acetylglutamate kinase (Q7MYD7; by sequence model)
- Polaromonas naphthalenivorans (strain CJ2): argB, Acetylglutamate kinase (A1VSZ8; by sequence model)
- Polaromonas sp. (strain JS666 / ATCC BAA-500): argB, Acetylglutamate kinase (Q125B6; by sequence model)
- Polynucleobacter asymbioticus (strain DSM 18221 / CIP 109841 / QLW-P1DMWA-1) (Polynucleobacter necessarius subsp. asymbioticus): argB, Acetylglutamate kinase (A4T0G0; by sequence model)
- Polynucleobacter necessarius subsp. necessarius (strain STIR1): argB, Acetylglutamate kinase (B1XSJ0; by sequence model)
- Porphyra purpurea (Red seaweed) (Ulva purpurea): argB, Acetylglutamate kinase (P69365; by sequence model)
- Porphyra umbilicalis (Purple laver) (Red alga): argB, Acetylglutamate kinase (P69366; by sequence model)
- Prochlorococcus marinus (strain AS9601): argB, Acetylglutamate kinase (A2BPY1; by sequence model)
- Prochlorococcus marinus (strain MIT 9215): argB, Acetylglutamate kinase (A8G3L5; by sequence model)
- Prochlorococcus marinus (strain MIT 9301): argB, Acetylglutamate kinase (A3PBM4; by sequence model)
- Prochlorococcus marinus (strain MIT 9303): argB, Acetylglutamate kinase (A2C7M5; by sequence model)
- Prochlorococcus marinus (strain MIT 9312): argB, Acetylglutamate kinase (Q31C34; by sequence model)
- Prochlorococcus marinus (strain MIT 9313): argB, Acetylglutamate kinase (Q7TUU2; by sequence model)
- Prochlorococcus marinus (strain MIT 9515): argB, Acetylglutamate kinase (A2BVG1; by sequence model)
- Prochlorococcus marinus (strain NATL1A): argB, Acetylglutamate kinase (A2C0V9; by sequence model)
- Prochlorococcus marinus (strain NATL2A): argB, Acetylglutamate kinase (Q46GS3; by sequence model)
- Prochlorococcus marinus (strain SARG / CCMP1375 / SS120): argB, Acetylglutamate kinase (Q7VD84; by sequence model)
- Prochlorococcus marinus subsp. pastoris (strain CCMP1986 / NIES-2087 / MED4): argB, Acetylglutamate kinase (Q7TUD1; by sequence model)
- Proteus mirabilis (strain HI4320): argB, Acetylglutamate kinase (B4F1G7; by sequence model)
- Pseudarthrobacter chlorophenolicus (strain ATCC 700700 / DSM 12829 / CIP 107037 / JCM 12360 / KCTC 9906 / NCIMB 13794 / A6) (Arthrobacter chlorophenolicus): argB, Acetylglutamate kinase (B8HGC5; by sequence model)
- Pseudomonas aeruginosa (strain ATCC 15692 / DSM 22644 / CIP 104116 / JCM 14847 / LMG 12228 / 1C / PRS 101 / PAO1): argB, Acetylglutamate kinase (Q9HTN2; by sequence model)
- Pseudomonas aeruginosa (strain LESB58): argB, Acetylglutamate kinase (B7V5L4; by sequence model)
- Pseudomonas aeruginosa (strain UCBPP-PA14): argB, Acetylglutamate kinase (Q02E39; by sequence model)
- Pseudomonas entomophila (strain DSM 28517 / CCUG 61470 / CECT 7985 / L48): argB, Acetylglutamate kinase (Q1I2T9; by sequence model)
- Pseudomonas fluorescens (strain ATCC BAA-477 / NRRL B-23932 / Pf-5): argB, Acetylglutamate kinase (Q4K3S0; by sequence model)
- Pseudomonas fluorescens (strain Pf0-1): argB, Acetylglutamate kinase (Q3K4M4; by sequence model)
- Pseudomonas fluorescens (strain SBW25): argB, Acetylglutamate kinase (C3K475; by sequence model)
- Pseudomonas paraeruginosa (strain DSM 24068 / PA7) (Pseudomonas aeruginosa (strain PA7)): argB, Acetylglutamate kinase (A6VED0; by sequence model)
- Pseudomonas putida (strain ATCC 47054 / DSM 6125 / CFBP 8728 / NCIMB 11950 / KT2440): argB, Acetylglutamate kinase (P59300; by sequence model)
- Pseudomonas putida (strain ATCC 700007 / DSM 6899 / JCM 31910 / BCRC 17059 / LMG 24140 / F1): argB, Acetylglutamate kinase (A5WB06; by sequence model)
- Pseudomonas putida (strain GB-1): argB, Acetylglutamate kinase (B0KQ91; by sequence model)
- Pseudomonas putida (strain W619): argB, Acetylglutamate kinase (B1J4L7; by sequence model)
- Pseudomonas savastanoi pv. phaseolicola (strain 1448A / Race 6) (Pseudomonas syringae pv. phaseolicola (strain 1448A / Race 6)): argB, Acetylglutamate kinase (Q48Q08; by sequence model)
- Pseudomonas syringae pv. syringae (strain B728a): argB, Acetylglutamate kinase (Q4ZZY1; by sequence model)
- Pseudomonas syringae pv. tomato (strain ATCC BAA-871 / DC3000): argB, Acetylglutamate kinase (Q88BD5; by sequence model)
- Pseudothermotoga lettingae (strain ATCC BAA-301 / DSM 14385 / NBRC 107922 / TMO) (Thermotoga lettingae): argB, Acetylglutamate kinase (A8F450; by sequence model)
- Psychrobacter arcticus (strain DSM 17307 / VKM B-2377 / 273-4): argB, Acetylglutamate kinase (Q4FU68; by sequence model)
- Psychrobacter cryohalolentis (strain ATCC BAA-1226 / DSM 17306 / VKM B-2378 / K5): argB, Acetylglutamate kinase (Q1QDA2; by sequence model)
- Psychrobacter sp. (strain PRwf-1): argB, Acetylglutamate kinase (A5WGH7; by sequence model)
- Psychromonas ingrahamii (strain DSM 17664 / CCUG 51855 / 37): argB, Acetylglutamate kinase (A1SRI1; by sequence model)
- Pyropia yezoensis (Susabi-nori) (Porphyra yezoensis): argB, Acetylglutamate kinase (Q1XDF8; by sequence model)
- Ralstonia nicotianae (strain ATCC BAA-1114 / GMI1000) (Ralstonia solanacearum): argB, Acetylglutamate kinase (Q8Y3E7; by sequence model)
- Renibacterium salmoninarum (strain ATCC 33209 / DSM 20767 / JCM 11484 / NBRC 15589 / NCIMB 2235): argB, Acetylglutamate kinase (A9WQ86; by sequence model)
- Rhizobium etli (strain ATCC 51251 / DSM 11541 / JCM 21823 / NBRC 15573 / CFN 42): argB, Acetylglutamate kinase (Q2KD36; by sequence model)
- Rhizobium etli (strain CIAT 652): argB, Acetylglutamate kinase (B3Q031; by sequence model)
- Rhizobium johnstonii (strain DSM 114642 / LMG 32736 / 3841) (Rhizobium leguminosarum bv. viciae): argB, Acetylglutamate kinase (Q1MM66; by sequence model)
- Rhizobium leguminosarum bv. trifolii (strain WSM2304): argB, Acetylglutamate kinase (B5ZN33; by sequence model)
- Rhizobium meliloti (strain 1021) (Ensifer meliloti) (Sinorhizobium meliloti): argB, Acetylglutamate kinase (Q92SG0; by sequence model)
- Rhizobium rhizogenes (strain K84 / ATCC BAA-868) (Agrobacterium radiobacter): argB, Acetylglutamate kinase (B9J8D8; by sequence model)
- Rhizorhabdus wittichii (strain DSM 6014 / CCUG 31198 / JCM 15750 / NBRC 105917 / EY 4224 / RW1) (Sphingomonas wittichii): argB, Acetylglutamate kinase (A5VAE6; by sequence model)
- Rhodococcus jostii (strain RHA1): argB, Acetylglutamate kinase (Q0SI54; by sequence model)
- Rhodopirellula baltica (strain DSM 10527 / NCIMB 13988 / SH1): argB, Acetylglutamate kinase (Q7UQZ8; by sequence model)
- Rhodopseudomonas palustris (strain ATCC BAA-98 / CGA009): argB, Acetylglutamate kinase (Q6NC44; by sequence model)
- Rhodopseudomonas palustris (strain BisA53): argB, Acetylglutamate kinase (Q07TX9; by sequence model)
- Rhodopseudomonas palustris (strain BisB18): argB, Acetylglutamate kinase (Q21B51; by sequence model)
- Rhodopseudomonas palustris (strain BisB5): argB, Acetylglutamate kinase (Q13F27; by sequence model)
- Rhodopseudomonas palustris (strain HaA2): argB, Acetylglutamate kinase (Q2J2B9; by sequence model)
- Rhodopseudomonas palustris (strain TIE-1): argB, Acetylglutamate kinase (B3QCH9; by sequence model)
- Rhodospirillum centenum (strain ATCC 51521 / SW): argB, Acetylglutamate kinase (B6IPH3; by sequence model)
- Rhodospirillum rubrum (strain ATCC 11170 / ATH 1.1.1 / DSM 467 / LMG 4362 / NCIMB 8255 / S1): argB, Acetylglutamate kinase (Q2RP10; by sequence model)
- Roseiflexus castenholzii (strain DSM 13941 / HLO8): argB, Acetylglutamate kinase (A7NPB5; by sequence model)
- Roseiflexus sp. (strain RS-1): argB, Acetylglutamate kinase (A5V0J4; by sequence model)
- Roseobacter denitrificans (strain ATCC 33942 / OCh 114) (Erythrobacter sp. (strain OCh 114)) (Roseobacter denitrificans): argB, Acetylglutamate kinase (Q16AA4; by sequence model)
- Rubrobacter xylanophilus (strain DSM 9941 / JCM 11954 / NBRC 16129 / PRD-1): argB, Acetylglutamate kinase (Q1AS30; by sequence model)
- Ruegeria pomeroyi (strain ATCC 700808 / DSM 15171 / DSS-3) (Silicibacter pomeroyi): argB, Acetylglutamate kinase (Q5LW17; by sequence model)
- Ruegeria sp. (strain TM1040) (Silicibacter sp.): argB, Acetylglutamate kinase (Q1GJY2; by sequence model)
- Ruthia magnifica subsp. Calyptogena magnifica: argB, Acetylglutamate kinase (A1AVQ7; by sequence model)
- Saccharophagus degradans (strain 2-40 / ATCC 43961 / DSM 17024): argB, Acetylglutamate kinase (Q21EE9; by sequence model)
- Saccharopolyspora erythraea (strain ATCC 11635 / DSM 40517 / JCM 4748 / NBRC 13426 / NCIMB 8594 / NRRL 2338): argB, Acetylglutamate kinase (A4FKC5; by sequence model)
- Salinispora arenicola (strain CNS-205): argB, Acetylglutamate kinase (A8LY51; by sequence model)
- Salinispora tropica (strain ATCC BAA-916 / DSM 44818 / JCM 13857 / NBRC 105044 / CNB-440): argB, Acetylglutamate kinase (A4X652; by sequence model)
- Salmonella agona (strain SL483): argB, Acetylglutamate kinase (B5F0U8; by sequence model)
- Salmonella arizonae (strain ATCC BAA-731 / CDC346-86 / RSK2980): argB, Acetylglutamate kinase (A9MI11; by sequence model)
- Salmonella choleraesuis (strain SC-B67): argB, Acetylglutamate kinase (Q57H94; by sequence model)
- Salmonella dublin (strain CT_02021853): argB, Acetylglutamate kinase (B5FPX4; by sequence model)
- Salmonella enteritidis PT4 (strain P125109): argB, Acetylglutamate kinase (B5QXQ4; by sequence model)
- Salmonella gallinarum (strain 287/91 / NCTC 13346): argB, Acetylglutamate kinase (B5RF46; by sequence model)
- Salmonella heidelberg (strain SL476): argB, Acetylglutamate kinase (B4TCQ5; by sequence model)
- Salmonella newport (strain SL254): argB, Acetylglutamate kinase (B4T0X0; by sequence model)
- Salmonella paratyphi A (strain AKU_12601): argB, Acetylglutamate kinase (B5BJN3; by sequence model)
- Salmonella paratyphi A (strain ATCC 9150 / SARB42): argB, Acetylglutamate kinase (Q5PK74; by sequence model)
- Salmonella paratyphi B (strain ATCC BAA-1250 / SPB7): argB, Acetylglutamate kinase (A9N0G9; by sequence model)
- Salmonella paratyphi C (strain RKS4594): argB, Acetylglutamate kinase (C0Q475; by sequence model)
- Salmonella schwarzengrund (strain CVM19633): argB, Acetylglutamate kinase (B4TQH5; by sequence model)
- Salmonella typhi: argB, Acetylglutamate kinase (P63558; by sequence model)
- Salmonella typhimurium (strain LT2 / SGSC1412 / ATCC 700720): argB, Acetylglutamate kinase (P63557; by sequence model)
- Serratia proteamaculans (strain 568): argB, Acetylglutamate kinase (A8GL83; by sequence model)
- Shewanella amazonensis (strain ATCC BAA-1098 / SB2B): argB, Acetylglutamate kinase (A1S262; by sequence model)
- Shewanella baltica (strain OS155 / ATCC BAA-1091): argB, Acetylglutamate kinase (A3DA25; by sequence model)
- Shewanella baltica (strain OS185): argB, Acetylglutamate kinase (A6WTS2; by sequence model)
- Shewanella baltica (strain OS195): argB, Acetylglutamate kinase (A9KTY9; by sequence model)
- Shewanella baltica (strain OS223): argB, Acetylglutamate kinase (B8EBG2; by sequence model)
- Shewanella denitrificans (strain OS217 / ATCC BAA-1090 / DSM 15013): argB, Acetylglutamate kinase (Q12SM9; by sequence model)
- Shewanella halifaxensis (strain HAW-EB4): argB, Acetylglutamate kinase (B0TL87; by sequence model)
- Shewanella loihica (strain ATCC BAA-1088 / PV-4): argB, Acetylglutamate kinase (A3Q9C7; by sequence model)
- Shewanella oneidensis (strain ATCC 700550 / JCM 31522 / CIP 106686 / LMG 19005 / NCIMB 14063 / MR-1): argB, Acetylglutamate kinase (P59301; by sequence model)
- Shewanella pealeana (strain ATCC 700345 / ANG-SQ1): argB, Acetylglutamate kinase (A8GZ19; by sequence model)
- Shewanella putrefaciens (strain CN-32 / ATCC BAA-453): argB, Acetylglutamate kinase (A4YBU1; by sequence model)
- Shewanella sediminis (strain HAW-EB3): argB, Acetylglutamate kinase (A8G1A6; by sequence model)
- Shewanella sp. (strain ANA-3): argB, Acetylglutamate kinase (A0L253; by sequence model)
- Shewanella sp. (strain MR-4): argB, Acetylglutamate kinase (Q0HDU6; by sequence model)
- Shewanella sp. (strain MR-7): argB, Acetylglutamate kinase (Q0I063; by sequence model)
- Shewanella sp. (strain W3-18-1): argB, Acetylglutamate kinase (A1RPR8; by sequence model)
- Shigella boydii serotype 18 (strain CDC 3083-94 / BS512): argB, Acetylglutamate kinase (B2TWF4; by sequence model)
- Shigella boydii serotype 4 (strain Sb227): argB, Acetylglutamate kinase (Q31U29; by sequence model)
- Shigella dysenteriae serotype 1 (strain Sd197): argB, Acetylglutamate kinase (Q32AB6; by sequence model)
- Shigella flexneri: argB, Acetylglutamate kinase (P59302; by sequence model)
- Shigella flexneri serotype 5b (strain 8401): argB, Acetylglutamate kinase (Q0SY35; by sequence model)
- Shigella sonnei (strain Ss046): argB, Acetylglutamate kinase (Q3YV17; by sequence model)
- Shouchella clausii (strain KSM-K16) (Alkalihalobacillus clausii): argB, Acetylglutamate kinase (Q5WEW9; by sequence model)
- Sinorhizobium fredii (strain NBRC 101917 / NGR234): argB, Acetylglutamate kinase (C3MF41; by sequence model)
- Sinorhizobium medicae (strain WSM419) (Ensifer medicae): argB, Acetylglutamate kinase (A6U5K5; by sequence model)
- Sodalis glossinidius (strain morsitans): argB, Acetylglutamate kinase (Q2NQZ0; by sequence model)
- Solibacter usitatus (strain Ellin6076): argB, Acetylglutamate kinase (Q02B43; by sequence model)
- Solidesulfovibrio magneticus (strain ATCC 700980 / DSM 13731 / RS-1) (Desulfovibrio magneticus): argB, Acetylglutamate kinase (C4XN27; by sequence model)
- Sorangium cellulosum (strain So ce56) (Polyangium cellulosum (strain So ce56)): argB, Acetylglutamate kinase (A9GQU6; by sequence model)
- Sphingopyxis alaskensis (strain DSM 13593 / LMG 18877 / RB2256) (Sphingomonas alaskensis): argB, Acetylglutamate kinase (Q1GNH3; by sequence model)
- Staphylococcus aureus (strain COL): argB, Acetylglutamate kinase (Q5HJJ1; by sequence model)
- Staphylococcus aureus (strain JH1): argB, Acetylglutamate kinase (A6TXW6; by sequence model)
- Staphylococcus aureus (strain JH9): argB, Acetylglutamate kinase (A5IP51; by sequence model)
- Staphylococcus aureus (strain MRSA252): argB, Acetylglutamate kinase (Q6GKC4; by sequence model)
- Staphylococcus aureus (strain MSSA476): argB, Acetylglutamate kinase (Q6GCU4; by sequence model)
- Staphylococcus aureus (strain MW2): argB, Acetylglutamate kinase (P63561; by sequence model)
- Staphylococcus aureus (strain Mu3 / ATCC 700698): argB, Acetylglutamate kinase (A7WXH2; by sequence model)
- Staphylococcus aureus (strain Mu50 / ATCC 700699): argB, Acetylglutamate kinase (P63559; by sequence model)
- Staphylococcus aureus (strain N315): argB, Acetylglutamate kinase (P63560; by sequence model)
- Staphylococcus aureus (strain NCTC 8325 / PS 47): argB, Acetylglutamate kinase (Q2G1H6; by sequence model)
- Staphylococcus aureus (strain Newman): argB, Acetylglutamate kinase (A6QDG6; by sequence model)
- Staphylococcus aureus (strain USA300 / TCH1516): argB, Acetylglutamate kinase (A8YZA3; by sequence model)
- Staphylococcus aureus (strain USA300): argB, Acetylglutamate kinase (Q2FK80; by sequence model)
- Staphylococcus aureus (strain bovine RF122 / ET3-1): argB, Acetylglutamate kinase (Q2YUZ7; by sequence model)
- Staphylococcus epidermidis (strain ATCC 12228 / FDA PCI 1200): argB, Acetylglutamate kinase (Q8CSG0; by sequence model)
- Staphylococcus epidermidis (strain ATCC 35984 / DSM 28319 / BCRC 17069 / CCUG 31568 / BM 3577 / RP62A): argB, Acetylglutamate kinase (Q5HP23; by sequence model)
- Staphylococcus saprophyticus subsp. saprophyticus (strain ATCC 15305 / DSM 20229 / NCIMB 8711 / NCTC 7292 / S-41): argB, Acetylglutamate kinase (Q4A0M9; by sequence model)
- Streptococcus gordonii (strain Challis / ATCC 35105 / BCRC 15272 / CH1 / DL1 / V288): argB, Acetylglutamate kinase (A8AYI5; by sequence model)
- Streptococcus mutans serotype c (strain ATCC 700610 / UA159): argB, Acetylglutamate kinase (Q8DV44; by sequence model)
- Streptococcus sanguinis (strain SK36): argB, Acetylglutamate kinase (A3CLY6; by sequence model)
- Streptomyces avermitilis (strain ATCC 31267 / DSM 46492 / JCM 5070 / NBRC 14893 / NCIMB 12804 / NRRL 8165 / MA-4680): argB, Acetylglutamate kinase (Q828A4; by sequence model)
- Streptomyces clavuligerus: argB, Acetylglutamate kinase (Q9LCS6; by sequence model)
- Streptomyces coelicolor (strain ATCC BAA-471 / A3(2) / M145): argB, Acetylglutamate kinase (Q9L1A3; by sequence model)
- Streptomyces griseus subsp. griseus (strain JCM 4626 / CBS 651.72 / NBRC 13350 / KCC S-0626 / ISP 5235): argB, Acetylglutamate kinase (B1W3A9; by sequence model)
- Stutzerimonas stutzeri (strain A1501) (Pseudomonas stutzeri): argB, Acetylglutamate kinase (A4VGS4; by sequence model)
- Sulfurihydrogenibium sp. (strain YO3AOP1): argB, Acetylglutamate kinase (B2V7Y5; by sequence model)
- Sulfurimonas denitrificans (strain ATCC 33889 / DSM 1251) (Thiomicrospira denitrificans (strain ATCC 33889 / DSM 1251)): argB, Acetylglutamate kinase (Q30S99; by sequence model)
- Sulfurovum sp. (strain NBC37-1): argB, Acetylglutamate kinase (A6QAR9; by sequence model)
- Symbiobacterium thermophilum (strain DSM 24528 / JCM 14929 / IAM 14863 / T): argB, Acetylglutamate kinase (Q67KD3; by sequence model)
- Synechococcus elongatus (strain ATCC 33912 / PCC 7942 / FACHB-805) (Anacystis nidulans R2): argB, Acetylglutamate kinase (Q6V1L5; by sequence model)
- Synechococcus sp. (strain ATCC 27144 / PCC 6301 / SAUG 1402/1) (Anacystis nidulans): argB, Acetylglutamate kinase (Q5MZ48; by sequence model)
- Synechococcus sp. (strain CC9311): argB, Acetylglutamate kinase (Q0I8J0; by sequence model)
- Synechococcus sp. (strain CC9605): argB, Acetylglutamate kinase (Q3ALS4; by sequence model)
- Synechococcus sp. (strain CC9902): argB, Acetylglutamate kinase (Q3AWR0; by sequence model)
- Synechococcus sp. (strain JA-2-3B'a(2-13)) (Cyanobacteria bacterium Yellowstone B-Prime): argB, Acetylglutamate kinase (Q2JHF7; by sequence model)
- Synechococcus sp. (strain JA-3-3Ab) (Cyanobacteria bacterium Yellowstone A-Prime): argB, Acetylglutamate kinase (Q2JXF5; by sequence model)
- Synechococcus sp. (strain RCC307): argB, Acetylglutamate kinase (A5GSD0; by sequence model)
- Synechococcus sp. (strain WH7803): argB, Acetylglutamate kinase (A5GJC5; by sequence model)
- Synechocystis sp. (strain ATCC 27184 / PCC 6803 / Kazusa): argB, Acetylglutamate kinase (P73326; by sequence model)
- Syntrophobacter fumaroxidans (strain DSM 10017 / MPOB): argB, Acetylglutamate kinase (A0LEB5; by sequence model)
- Syntrophomonas wolfei subsp. wolfei (strain DSM 2245B / Goettingen): argB, Acetylglutamate kinase (Q0AUM4; by sequence model)
- Syntrophotalea carbinolica (strain DSM 2380 / NBRC 103641 / GraBd1) (Pelobacter carbinolicus): argB, Acetylglutamate kinase (Q3A1V5; by sequence model)
- Syntrophus aciditrophicus (strain SB): argB, Acetylglutamate kinase (Q2LT95; by sequence model)
- Thermoanaerobacter pseudethanolicus (strain ATCC 33223 / 39E) (Clostridium thermohydrosulfuricum): argB, Acetylglutamate kinase (B0KBW1; by sequence model)
- Thermoanaerobacter sp. (strain X514): argB, Acetylglutamate kinase (B0K4D4; by sequence model)
- Thermobifida fusca (strain YX): argB, Acetylglutamate kinase (Q47N81; by sequence model)
- Thermosynechococcus vestitus (strain NIES-2133 / IAM M-273 / BP-1): argB, Acetylglutamate kinase (P59303; by sequence model)
- Thermotoga neapolitana (strain ATCC 49049 / DSM 4359 / NBRC 107923 / NS-E): argB, Acetylglutamate kinase (B9K8S3; by sequence model)
- Thermotoga petrophila (strain ATCC BAA-488 / DSM 13995 / JCM 10881 / RKU-1): argB, Acetylglutamate kinase (A5ILL5; by sequence model)
- Thermotoga sp. (strain RQ2): argB, Acetylglutamate kinase (B1LAP0; by sequence model)
- Thermus thermophilus (strain ATCC 27634 / DSM 579 / HB8): argB, Acetylglutamate kinase (Q5SGY0; by sequence model)
- Thiobacillus denitrificans (strain ATCC 25259 / T1): argB, Acetylglutamate kinase (Q3SFH1; by sequence model)
- Trichlorobacter lovleyi (strain ATCC BAA-1151 / DSM 17278 / SZ) (Geobacter lovleyi): argB, Acetylglutamate kinase (B3E9Y3; by sequence model)
- Trichodesmium erythraeum (strain IMS101): argB, Acetylglutamate kinase (Q116Q9; by sequence model)
- Trichormus variabilis (strain ATCC 29413 / PCC 7937) (Anabaena variabilis): argB, Acetylglutamate kinase (Q3MFQ8; by sequence model)
- Verminephrobacter eiseniae (strain EF01-2): argB, Acetylglutamate kinase (A1WH89; by sequence model)
- Vesicomyosocius okutanii subsp. Calyptogena okutanii (strain HA): argB, Acetylglutamate kinase (A5CXF1; by sequence model)
- Vibrio campbellii (strain ATCC BAA-1116): argB, Acetylglutamate kinase (A7MXC0; by sequence model)
- Vibrio cholerae serotype O1 (strain ATCC 39315 / El Tor Inaba N16961): argB, Acetylglutamate kinase (Q9KNT7; by sequence model)
- Vibrio cholerae serotype O1 (strain ATCC 39541 / Classical Ogawa 395 / O395): argB, Acetylglutamate kinase (A5F4Z5; by sequence model)
- Vibrio cholerae serotype O1 (strain M66-2): argB, Acetylglutamate kinase (C3LRV4; by sequence model)
- Vibrio parahaemolyticus serotype O3:K6 (strain RIMD 2210633): argB, Acetylglutamate kinase (Q87L56; by sequence model)
- Vibrio vulnificus (strain CMCP6): argB, Acetylglutamate kinase (P59304; by sequence model)
- Vibrio vulnificus (strain YJ016): argB, Acetylglutamate kinase (Q7MH71; by sequence model)
- Wolinella succinogenes (strain ATCC 29543 / DSM 1740 / CCUG 13145 / JCM 31913 / LMG 7466 / NCTC 11488 / FDC 602W) (Vibrio succinogenes): argB, Acetylglutamate kinase (Q7M7Q9; by sequence model)
- Xanthomonas campestris pv. campestris (strain ATCC 33913 / DSM 3586 / NCPPB 528 / LMG 568 / P 25): argB, Acetylglutamate kinase (Q8P8J6)
- Xanthomonas citri pv. citri (strain 306): argB, Acetylglutamate kinase (Q8PK29)
- Xylella fastidiosa (strain 9a5c): argB, Acetylglutamate kinase (Q9PEM7)
- Xylella fastidiosa (strain Temecula1 / ATCC 700964): argB, Acetylglutamate kinase (Q87EL2)
- Yersinia enterocolitica serotype O:8 / biotype 1B (strain NCTC 13174 / 8081): argB, Acetylglutamate kinase (A1JI23; by sequence model)
- Yersinia pestis: argB, Acetylglutamate kinase (Q8ZA87; by sequence model)
- Yersinia pestis (strain Pestoides F): argB, Acetylglutamate kinase (A4TRH4; by sequence model)
- Yersinia pestis bv. Antiqua (strain Angola): argB, Acetylglutamate kinase (A9R515; by sequence model)
- Yersinia pestis bv. Antiqua (strain Antiqua): argB, Acetylglutamate kinase (Q1CBV5; by sequence model)
- Yersinia pestis bv. Antiqua (strain Nepal516): argB, Acetylglutamate kinase (Q1CNQ4; by sequence model)
- Yersinia pseudotuberculosis serotype I (strain IP32953): argB, Acetylglutamate kinase (Q66G71; by sequence model)
- Yersinia pseudotuberculosis serotype IB (strain PB1/+): argB, Acetylglutamate kinase (B2JZE3; by sequence model)
- Yersinia pseudotuberculosis serotype O:1b (strain IP 31758): argB, Acetylglutamate kinase (A7FD00; by sequence model)
- Yersinia pseudotuberculosis serotype O:3 (strain YPIII): argB, Acetylglutamate kinase (B1JQ60; by sequence model)
- Zymomonas mobilis subsp. mobilis (strain ATCC 31821 / ZM4 / CP4): argB, Acetylglutamate kinase (Q5NME2; by sequence model)

Literature: PMID:6040410, PMID:30848915, PMID:12875848, PMID:14623187, PMID:13863980, PMID:15342584, PMID:16377628
